MNXR188852: Demand for (2S,3R)-2-Azaniumyl-3-Hydroxyoctadecyl Phosphate

Reaction: sphinganine 1-phosphate (MNXM1103529) [side 1] = sphinganine 1-phosphate (MNXM1103529) [side 2]
Mass and charge balanced. Transport between compartments.
Compounds:
- sphinganine 1-phosphate (MNXM1103529; chebi:57939), C18H39NO5P, charge -1, SMILES CCCCCCCCCCCCCCC[C@@H](O)[C@@H]([NH3+])COP(=O)([O-])[O-]

The same reaction in each source database:
- BiGG DM_sph1p_n (Demand for (2S,3R)-2-Azaniumyl-3-Hydroxyoctadecyl Phosphate): Sphinganine 1 phosphate C18H39NO5P [model boundary] = Sphinganine 1 phosphate C18H39NO5P [nucleus]
- BiGG EX_sph1p_e (Sphinganine 1-phosphate exchange): Sphinganine 1 phosphate C18H39NO5P [model boundary] = Sphinganine 1 phosphate C18H39NO5P [extracellular]
- BiGG SPH1Pte (Sph1p transport): Sphinganine 1 phosphate C18H39NO5P [extracellular] = Sphinganine 1 phosphate C18H39NO5P [cytosol]
- BiGG SPH1Pter (Sphinganine 1 phosphate endoplasmic reticular transport): Sphinganine 1 phosphate C18H39NO5P [endoplasmic reticulum] = Sphinganine 1 phosphate C18H39NO5P [cytosol]
- Rhea 38671: sphinganine 1-phosphate(in) = sphinganine 1-phosphate(out)
- ModelSEED rxn13396 (sphinganine 1-phosphate endoplasmic reticular transport; SPH1Pter; sphinganine 1-phosphate transport): Sphinganine 1-phosphate [inside] = Sphinganine 1-phosphate [outside]
- ModelSEED rxn32535 (TR_met566_c_v; sphinganine 1-phosphate transport): Sphinganine 1-phosphate [inside] = Sphinganine 1-phosphate [outside]
- VMH SPH1Pte: (2S,3R)-2-azaniumyl-3-hydroxyoctadecyl phosphate [cytosol] => (2S,3R)-2-azaniumyl-3-hydroxyoctadecyl phosphate [extracellular]
- VMH SPH1Ptr: (2S,3R)-2-azaniumyl-3-hydroxyoctadecyl phosphate [cytosol] => (2S,3R)-2-azaniumyl-3-hydroxyoctadecyl phosphate [endoplasmic reticulum]
